Reaction: H2O + ITP <-> Hypoxanthine + D-Ribose 5-triphosphate (SABIO-RK)

Escherichia coli: Hydrolysing N-glycosyl compounds (EC 3.2.2), phnI (P16687). Source: Intermediates in the transformation of phosphonates to phosphate by bacteria (PMID 22089136).
  ITP + H2O => D-Ribose 5-triphosphate + Hypoxanthine; rate law Michaelis-Menten; recombinant; pH 8.5, 30 °C; kcat 0.8 ± 0.1 s^-1, concentration(ITP) 0 to 0.0003 M, Km(ITP) 0.000108 ± 1.2e-05 M, concentration(unknown compound) 5e-07 M, kcat/Km(ITP) 7400 ± 600 M^-1 s^-1